Reaction: ATP + Reduced glutathione + Glutathionylspermidine <-> ADP + Phosphate + Reduced trypanothione (SABIO-RK)

Crithidia fasciculata: trypanothione synthase (EC 6.3.1.9), TRS (O60993). Source: Trypanothione Synthesis in Crithidia Revisited (PMID 15537651).
  - Reduced glutathione + ATP + Glutathionylspermidine => Phosphate + ADP + Reduced trypanothione; rate law Ping Pong; recombinant; pH 7.2, 25 °C; concentration(ATP) 0.0001 to 0.005 M, Km(ATP) 0.000222 M, Km(Glutathionylspermidine) 0.00048 M, concentration(Glutathionylspermidine) 0.00015 to 0.00042 M, Km(Reduced glutathione) 0.000407 M, concentration(Reduced glutathione) 0.00018 to 0.00075 M, kcat 8.7 s^-1
Trypanosoma brucei: trypanothione synthase (EC 6.3.1.9), tryS (Q8IEX1). Source: Dissecting the catalytic mechanism of Trypanosoma brucei trypanothione synthetase by kinetic analysis and computational modeling (PMID 23814051).
  - ATP + Glutathionylspermidine + Reduced glutathione => Phosphate + Reduced trypanothione + ADP; rate law Hyperbolic; recombinant; pH 7, 37 °C; Km(Glutathionylspermidine) 3.2e-05 ± 5e-06 M, concentration(Glutathionylspermidine) 0 to 0.0005 M, concentration(Reduced glutathione) 0.002 M, concentration(ATP) 0.0025 M, kcat 2.1 ± 0.3 s^-1
  - Glutathionylspermidine + ATP + Reduced glutathione => Phosphate + ADP + Reduced trypanothione; rate law Hyperbolic; recombinant; pH 8, 25 °C; concentration(Glutathionylspermidine) 0 to 0.0005 M, Km(Glutathionylspermidine) 1.2e-05 ± 2e-06 M, concentration(Reduced glutathione) 0.001 M, concentration(ATP) 0.0025 M
  - Reduced glutathione + Glutathionylspermidine + ATP => ADP + Phosphate + Reduced trypanothione; rate law Hyperbolic; recombinant; pH 8, 37 °C; concentration(Glutathionylspermidine) 0 to 0.0005 M, concentration(ATP) 0.0025 M, concentration(Reduced glutathione) 0.001 M, Km(Glutathionylspermidine) 1.6e-05 ± 3e-06 M
  - Glutathionylspermidine + ATP + Reduced glutathione => ADP + Reduced trypanothione + Phosphate; rate law Hyperbolic; recombinant; pH 7, 37 °C; concentration(ATP) 0 to 0.0025 M, Km(ATP) 1.2e-05 ± 3e-06 M, concentration(Reduced glutathione) 0.002 M, concentration(Glutathionylspermidine) 0.0005 M
  - Reduced glutathione + ATP + Glutathionylspermidine => ADP + Phosphate + Reduced trypanothione; rate law Substrate inhibition; recombinant; pH 7, 37 °C; kcat 2.1 ± 0.3 s^-1, concentration(ATP) 0.0023 M, Ki(Reduced glutathione) 0.001085 ± 0.000309 M, concentration(Glutathionylspermidine) 0.00052 M, Km(Reduced glutathione) 3.4e-05 ± 1.2e-05 M, concentration(Reduced glutathione) 0 to 0.0025 M
  - Reduced glutathione + Glutathionylspermidine + ATP => ADP + Phosphate + Reduced trypanothione; rate law Uncompetitive product inhibition; recombinant; pH 7, 37 °C; concentration(Glutathionylspermidine) 0 to 0.0005 M, concentration(ATP) 0.0023 M, Ki(Reduced trypanothione) 0.000223 ± 0.0001 M, concentration(Reduced trypanothione) 0 to 0.00045 M, concentration(Reduced glutathione) 0.0002 M
  - Reduced glutathione + ATP + Glutathionylspermidine => Phosphate + Reduced trypanothione + ADP; rate law Uncompetitive product inhibition; recombinant; pH 7, 37 °C; Ki(Reduced trypanothione) 0.000346 ± 2.5e-05 M, concentration(Reduced trypanothione) 0 to 0.00045 M, concentration(Glutathionylspermidine) 0.00052 M, concentration(Reduced glutathione) 0 to 0.0025 M, concentration(ATP) 0.0023 M
  - Glutathionylspermidine + ATP + Reduced glutathione => ADP + Reduced trypanothione + Phosphate; rate law Michaelis-Menten; recombinant; pH 7, 37 °C; Km(Glutathionylspermidine) 4.4e-05 ± 8e-06 M, concentration(ATP) 0.0023 M, kcat 1.67 ± 0.08 s^-1, concentration(Reduced glutathione) 0.002 M, concentration(Glutathionylspermidine) 0 to 0.0005 M
  - Reduced glutathione + ATP + Glutathionylspermidine => Reduced trypanothione + ADP + Phosphate; rate law Michaelis-Menten; recombinant; pH 7, 37 °C; concentration(ATP) 0.0023 M, concentration(Reduced trypanothione) 9e-05 M, kcat 1.25 ± 0.02 s^-1, Km(Glutathionylspermidine) 4.1e-05 ± 2e-06 M, concentration(Glutathionylspermidine) 0 to 0.0005 M, concentration(Reduced glutathione) 0.002 M
  - ATP + Glutathionylspermidine + Reduced glutathione => Phosphate + ADP + Reduced trypanothione; rate law Michaelis-Menten; recombinant; pH 7, 37 °C; kcat 0.65 ± 0.02 s^-1, concentration(ATP) 0.0023 M, concentration(Reduced glutathione) 0.002 M, concentration(Glutathionylspermidine) 0 to 0.0005 M, Km(Glutathionylspermidine) 3.9e-05 ± 4e-06 M, concentration(Reduced trypanothione) 0.00045 M
  - Reduced glutathione + ATP + Glutathionylspermidine => ADP + Reduced trypanothione + Phosphate; rate law Substrate inhibition; recombinant; pH 7, 37 °C; concentration(Glutathionylspermidine) 0.00052 M, concentration(Reduced trypanothione) 0.00016 M, concentration(ATP) 0.0023 M, concentration(Reduced glutathione) 0 to 0.0025 M, Km(Reduced glutathione) 3.4e-05 ± 1.2e-05 M, kcat 2.1 ± 0.3 s^-1, Ki(Reduced glutathione) 0.0022 M
  - Glutathionylspermidine + ATP + Reduced glutathione => Reduced trypanothione + ADP + Phosphate; rate law Substrate inhibition; recombinant; pH 7, 37 °C; concentration(Glutathionylspermidine) 0.00052 M, concentration(ATP) 0.0023 M, concentration(Reduced glutathione) 0 to 0.0025 M, concentration(Reduced trypanothione) 0.00056 M, kcat 2.1 ± 0.3 s^-1, Km(Reduced glutathione) 3.4e-05 ± 1.2e-05 M, Ki(Reduced glutathione) 0.0049 M